Assembly of the pre-replicative complex
Signed pathway graph from Reactome. Organism: Homo sapiens.
Genes (3): CDC6, CDT1, MCM8

preRC is a complex of CDT1:CDC6:ORC:origin complex, Mcm2-7 complex
ORC:origin is a complex of ORC complex bound to origin, MCM8